Combined proteomics and metabolomics pathway network map of significantly altered metabolites and proteins in ERG-positive prostate cancer compared to ERG-negative prostate cancer
Comprehensive metabolomics analysis of prostate cancer tissue in relation to tumor aggressiveness and TMPRSS2-ERG fusion status. Ilona Dudka, et al. BMC Cancer. 2020;20:437. PMC7236196, F7

Combined proteomics and metabolomics pathway network map of significantly altered metabolites and proteins in ERG-positive prostate cancer compared to ERG-negative prostate cancer. Metabolites significantly increased in ERG-positive PC are marked on red, significantly decreased in ERG-positive PC are marked on blue. Significantly altered proteins are presented on box and whisker plots illustrating normalized intensities differences between benign samples (green box), ERG-negative PC (blue box) and ERG-positive PC (red box)

Candidate Homo sapiens genes, from OCR of the figure and alias matching: APRT, ERG, NTS, EHHADH, PC, ACSL1
Candidate Mus musculus genes, from OCR of the figure and alias matching: Aprt, Erg, Mp, Nts, da, Ehhadh, Cpt2, pc, Acsl1
